# PTGR1, prostaglandin reductase 1 (Homo sapiens)

Lipid-related gene in the LIPID MAPS Proteome Database (LMP001568). Gene ID 22949. UniProt Q14914.

Synonyms: LTB4DH; PGR1; ZADH3
Alternate names: prostaglandin reductase 1; PRG-1; 15-oxoprostaglandin 13-reductase; leukotriene B4 12-hydroxydehydrogenase; NADP-dependent leukotriene B4 12-hydroxydehydrogenase; zinc binding alcohol dehydrogenase domain containing 3
Map Location: 9q31.3
EC Number: 1.3.1.-
Summary: This gene encodes an enzyme that is involved in the inactivation of the chemotactic factor, leukotriene B4. The encoded protein specifically catalyzes the NADP+ dependent conversion of leukotriene B4 to 12-oxo-leukotriene B4. A pseudogene of this gene is found on chromosome 1. Alternative splicing results in multiple transcript variants. [provided by RefSeq, Mar 2009]
Catalytic Activity: 11-alpha-hydroxy-9,15-dioxoprost-5-enoate + NAD(P)(+) = (5Z)-(13E)-11-alpha-hydroxy-9,15-dioxoprosta-5,13- dienoate + NAD(P)H.
Catalytic Activity: A n-alkanal + NAD(P)(+) = an alk-2-enal + NAD(P)H.
Function: Functions as 15-oxo-prostaglandin 13-reductase and acts on 15-oxo-PGE1, 15-oxo-PGE2 and 15-oxo-PGE2-alpha. Has no activity towards PGE1, PGE2 and PGE2-alpha (By similarity). Catalyzes the conversion of leukotriene B4 into its biologically less active metabolite, 12-oxo-leukotriene B4. This is an initial and key step of metabolic inactivation of leukotriene B4.
Similarity: Belongs to the NADP-dependent oxidoreductase L4BD family.
Subcellular Location: Cytoplasm.
Subunit: Monomer or homodimer.
Tissue Specificity: High expression in the kidney, liver, and intestine but not in leukocytes.
BioCyc pathways: sphingosine and sphingosine-1-phosphate metabolism
Reactome pathways: Synthesis of Leukotrienes (LT) and Eoxins (EX); Synthesis of Lipoxins (LX); Synthesis of Prostaglandins (PG) and Thromboxanes (TX)
GO function: 13-prostaglandin reductase activity (IEA); 15-oxoprostaglandin 13-oxidase activity (IEA); 2-alkenal reductase [NAD(P)] activity (IEA); zinc ion binding (IEA)
GO process: arachidonic acid metabolic process (TAS); cyclooxygenase pathway (TAS); leukotriene metabolic process (NAS); lipoxin metabolic process (TAS); response to toxic substance (IEA); small molecule metabolic process (TAS)
GO component: cytoplasm (IEA); extracellular vesicular exosome (IDA)
Domains: Alcohol dehydrogenase superfamily, zinc-type; Alcohol dehydrogenase, C-terminal; GroES (chaperonin 10)-like; Leukotriene B4 12-hydroxydehydrogenase/15-oxo-prostaglandin 13-reductase; NAD(P)-binding domain